Model of the swarming regulation by BphP1, Bsi, and Smp
Pseudomonas syringae pv. syringae B728a Regulates Multiple Stages of Plant Colonization via the Bacteriophytochrome BphP1. Regina McGrane, et al. mBio. 2017 Sep-Oct;8(5):e01178-17. PMC5654926, F11

Model of the swarming regulation by BphP1, Bsi, and Smp. BphP1 and Bsi repress swarming motility in response to red light, in part through their regulation of AHL production, although they may also regulate swarming motility through other mechanisms. Smp regulates swarming motility through an independent pathway in response to an unknown stimulus.
